Copper (part 11 of 14)
Homo sapiens, Comparative Toxicogenomics Database, MeSH D003300

- [NSC 689534 binds to Copper] which results in decreased expression of SEPTIN11 mRNA (PMID 20971185)
- [Chelating Agents binds to Copper] which results in decreased expression of SEPTIN4 mRNA (PMID 30911355)
- [NSC 689534 binds to Copper] which results in decreased expression of SEPTIN6 mRNA (PMID 20971185)
- [NSC 689534 binds to Copper] which results in decreased expression of SEPTIN8 mRNA (PMID 20971185)
- SERPINA1 protein binds to Copper (PMID 23896426)
- SERPINA3 protein binds to Copper (PMID 23896426)
- SERPINA4 protein binds to Copper (PMID 23896426)
- SERPINA6 protein binds to Copper (PMID 23896426)
- SERPINA7 protein binds to Copper (PMID 23896426)
- [NSC 689534 binds to Copper] which results in increased expression of SERPINB2 mRNA (PMID 20971185)
- [Chelating Agents binds to Copper] which results in increased expression of SERPINB5 mRNA (PMID 30911355)
- [NSC 689534 binds to Copper] which results in increased expression of SERPINB8 mRNA (PMID 20971185)
- SERPINC1 protein binds to Copper (PMID 23896426)
- SERPIND1 protein binds to Copper (PMID 23896426)
- [Chelating Agents binds to Copper] which results in increased expression of SERPINE1 mRNA (PMID 30911355)
- Copper binds to and results in decreased stability of SERPINE1 protein (PMID 21280128)
- [NSC 689534 binds to Copper] which results in increased expression of SERPINE1 mRNA (PMID 20971185)
- VTN protein inhibits the reaction [Copper results in decreased stability of SERPINE1 protein] (PMID 21280127, 21280128)
- SERPINF1 protein binds to Copper (PMID 23896426)
- SERPINF2 protein binds to Copper (PMID 23896426)
- SERPING1 protein binds to Copper (PMID 23896426)
- [NSC 689534 binds to Copper] which results in increased expression of SERPINH1 mRNA (PMID 20971185)
- [Disulfiram binds to Copper] which results in decreased expression of SERTAD1 mRNA (PMID 24690739)
- [NSC 689534 binds to Copper] which results in increased expression of SERTAD1 mRNA (PMID 20971185)
- [Chelating Agents binds to Copper] which results in increased expression of SESN2 mRNA (PMID 30911355)
- [NSC 689534 binds to Copper] which results in increased expression of SESN2 mRNA (PMID 20971185)
- [Chelating Agents binds to Copper] which results in increased expression of SESN3 mRNA (PMID 30911355)
- SF3A2 protein binds to Copper (PMID 15359738)
- [Disulfiram binds to Copper] which results in decreased expression of SF3B4 mRNA (PMID 24690739)
- [Chelating Agents binds to Copper] which affects the expression of SFN mRNA (PMID 30911355)
- SFPQ protein binds to Copper (PMID 15359738)
- [NSC 689534 binds to Copper] which results in decreased expression of SFXN1 mRNA (PMID 20971185)
- [NSC 689534 binds to Copper] which results in decreased expression of SFXN4 mRNA (PMID 20971185)
- [Chelating Agents binds to Copper] which results in increased expression of SGK1 mRNA (PMID 30911355)
- [Organoselenium Compounds binds to Copper] which results in increased expression of SGK1 mRNA (PMID 25167922)
- [Disulfiram binds to Copper] which results in decreased expression of SGTA mRNA (PMID 24690739)
- [NSC 689534 binds to Copper] which results in increased expression of SGTB mRNA (PMID 20971185)
- [Thiosemicarbazones binds to Copper] which results in increased expression of SH2B1 protein (PMID 20931265)
- [NSC 689534 binds to Copper] which results in increased expression of SH3BGR mRNA (PMID 20971185)
- [Disulfiram binds to Copper] which results in increased expression of SH3PXD2A mRNA (PMID 24690739)
- [NSC 689534 binds to Copper] which results in increased expression of SHANK2 mRNA (PMID 20971185)
- Copper promotes the reaction [Estradiol results in increased expression of SHBG mRNA] (PMID 19685012)
- Estradiol promotes the reaction [Copper affects the expression of SHBG mRNA] (PMID 19685012)
- [NSC 689534 binds to Copper] which results in decreased expression of SHISA3 mRNA (PMID 20971185)
- [Chelating Agents binds to Copper] which results in decreased expression of SHISA5 mRNA (PMID 30911355)
- [NSC 689534 binds to Copper] which results in decreased expression of SHMT1 mRNA (PMID 20971185)
- [NSC 689534 binds to Copper] which results in increased expression of SHOC1 mRNA (PMID 20971185)
- [Chelating Agents binds to Copper] which results in increased expression of SIAH1 mRNA (PMID 30911355)
- [NSC 689534 binds to Copper] which results in decreased expression of SIDT1 mRNA (PMID 20971185)
- [Disulfiram binds to Copper] which results in decreased expression of SIK1 mRNA (PMID 24690739)
- [NSC 689534 binds to Copper] which results in decreased expression of SIMC1 mRNA (PMID 20971185)
- [Disulfiram binds to Copper] which results in decreased expression of SIRT1 mRNA (PMID 24690739)
- [Disulfiram binds to Copper] which results in decreased expression of SIRT6 mRNA (PMID 24690739)
- [NSC 689534 binds to Copper] which results in decreased expression of SIX1 mRNA (PMID 20971185)
- [NSC 689534 binds to Copper] which results in decreased expression of SIX2 mRNA (PMID 20971185)
- [NSC 689534 binds to Copper] which results in decreased expression of SKA2 mRNA (PMID 20971185)
- [Disulfiram binds to Copper] which results in decreased expression of SKI mRNA (PMID 24690739)
- [Disulfiram binds to Copper] which results in decreased expression of SKIL mRNA (PMID 24690739)
- [NSC 689534 binds to Copper] which results in increased expression of SKIL mRNA (PMID 20971185)
- [Chelating Agents binds to Copper] which results in decreased expression of SKP2 mRNA (PMID 30911355)
- [NSC 689534 binds to Copper] which results in decreased expression of SKP2 mRNA (PMID 20971185)
- [NSC 689534 binds to Copper] which results in decreased expression of SLAIN1 mRNA (PMID 20971185)
- [NSC 689534 binds to Copper] which results in decreased expression of SLC10A4 mRNA (PMID 20971185)
- Copper promotes the reaction [Estradiol results in increased expression of SLC11A2 mRNA] (PMID 19685012)
- Estradiol inhibits the reaction [Copper results in decreased expression of SLC11A2 protein] (PMID 19685012)
- Estradiol promotes the reaction [Copper affects the expression of SLC11A2 mRNA] (PMID 19685012)
- [SLC11A2 protein co-treated with SLC31A1 protein] affects the uptake of Copper (PMID 26067577)
- SLC11A2 protein results in increased transport of Copper (PMID 12220667)
- [NSC 689534 binds to Copper] which results in increased expression of SLC12A6 mRNA (PMID 20971185)
- [Disulfiram binds to Copper] which results in decreased expression of SLC16A10 mRNA (PMID 24690739)
- [NSC 689534 binds to Copper] which results in decreased expression of SLC16A10 mRNA (PMID 20971185)
- [NSC 689534 binds to Copper] which results in decreased expression of SLC16A14 mRNA (PMID 20971185)
- [NSC 689534 binds to Copper] which results in decreased expression of SLC16A9 mRNA (PMID 20971185)
- [NSC 689534 binds to Copper] which results in decreased expression of SLC19A1 mRNA (PMID 20971185)
- [NSC 689534 binds to Copper] which results in decreased expression of SLC1A3 mRNA (PMID 20971185)
- [NSC 689534 binds to Copper] which results in increased expression of SLC1A4 mRNA (PMID 20971185)
- [NSC 689534 binds to Copper] which results in increased expression of SLC22A15 mRNA (PMID 20971185)
- [NSC 689534 binds to Copper] which results in decreased expression of SLC25A10 mRNA (PMID 20971185)
- [NSC 689534 binds to Copper] which results in decreased expression of SLC25A15 mRNA (PMID 20971185)
- [NSC 689534 binds to Copper] which results in decreased expression of SLC25A23 mRNA (PMID 20971185)
- [NSC 689534 binds to Copper] which results in increased expression of SLC25A36 mRNA (PMID 20971185)
- [Disulfiram binds to Copper] which results in increased expression of SLC25A37 mRNA (PMID 24690739)
- [NSC 689534 binds to Copper] which results in decreased expression of SLC27A2 mRNA (PMID 20971185)
- [NSC 689534 binds to Copper] which results in decreased expression of SLC27A5 mRNA (PMID 20971185)
- [NSC 689534 binds to Copper] which results in decreased expression of SLC29A1 mRNA (PMID 20971185)
- [NSC 689534 binds to Copper] which results in decreased expression of SLC29A2 mRNA (PMID 20971185)
- [Chelating Agents binds to Copper] which results in increased expression of SLC2A1 mRNA (PMID 30911355)
- [NSC 689534 binds to Copper] which results in increased expression of SLC2A1 mRNA (PMID 20971185)
- [Organoselenium Compounds binds to Copper] which results in increased expression of SLC2A1 mRNA (PMID 25167922)
- [Organoselenium Compounds binds to Copper] which results in increased expression of SLC2A3 mRNA (PMID 25167922)
- [NSC 689534 binds to Copper] which results in decreased expression of SLC2A4RG mRNA (PMID 20971185)
- [Disulfiram binds to Copper] which results in decreased expression of SLC30A1 mRNA (PMID 24690739)
- [NSC 689534 binds to Copper] which results in increased expression of SLC30A1 mRNA (PMID 20971185)
- [bathocuproine sulfonate results in decreased abundance of Copper] which results in increased expression of SLC31A1 mRNA (PMID 18483225)
- Buthionine Sulfoximine inhibits the reaction [SLC31A1 protein results in increased import of Copper] (PMID 23426973)
- [Buthionine Sulfoximine results in decreased abundance of Glutathione] inhibits the reaction [SLC31A1 protein results in increased import of Copper] (PMID 23426973)
- Chlorpromazine inhibits the reaction [Copper affects the localization of SLC31A1 protein] (PMID 12501239)
- Cisplatin inhibits the reaction [SLC31A1 protein results in increased import of Copper] (PMID 24132751)
- Copper deficiency promotes the reaction [SP1 protein results in increased expression of SLC31A1 mRNA] (PMID 22172574)
- Copper inhibits the reaction [SP1 protein results in increased expression of SLC31A1 mRNA] (PMID 18483225)
- Copper results in decreased expression of and affects the localization of SLC31A1 protein (PMID 24485600)
- [Copper results in decreased expression of SLC31A1 mRNA] which results in decreased uptake of Copper (PMID 18483225)
- Copper results in increased degradation of and affects the localization of SLC31A1 protein (PMID 14976198)
- Estradiol inhibits the reaction [Copper results in decreased expression of SLC31A1 protein] (PMID 19685012)
- Estradiol promotes the reaction [Copper affects the expression of SLC31A1 mRNA] (PMID 19685012)
- glutathione diethyl ester inhibits the reaction [Buthionine Sulfoximine inhibits the reaction [SLC31A1 protein results in increased import of Copper]] (PMID 23426973)
- methyl-beta-cyclodextrin inhibits the reaction [Copper affects the localization of SLC31A1 protein] (PMID 12501239)
- [Metribolone results in increased expression of SLC31A1 protein] which results in increased import of Copper (PMID 25320179)
- [NSC 689534 binds to Copper] which results in increased expression of SLC31A1 mRNA (PMID 20971185)
- SLC31A1 mutant form results in decreased uptake of Copper (PMID 23543413)
- SLC31A1 protein affects the uptake of Copper (PMID 12872841)
- SLC31A1 protein mutant form results in decreased susceptibility to Copper (PMID 20519567)
- SLC31A1 protein mutant form results in decreased transport of Copper (PMID 20519567)
- SLC31A1 protein mutant form results in increased uptake of Copper (PMID 23543413)
- SLC31A1 protein results in increased import of Copper (PMID 23426973, 23658018, 24132751)
- SLC31A1 protein results in increased susceptibility to [cupric chloride results in increased abundance of Copper] (PMID 32278528)
- SLC31A1 protein results in increased transport of Copper (PMID 12220667, 16982196, 19570948)
- SLC31A1 protein results in increased uptake of Copper (PMID 12177073, 12501239, 14976198)
- [bathocuproine sulfonate results in decreased abundance of Copper] which results in decreased expression of SLC31A2 protein (PMID 20194531)
- [[bathocuproine sulfonate results in decreased abundance of Copper] which results in decreased expression of SLC31A2 protein] which results in increased uptake of and results in increased susceptibility to Cisplatin (PMID 20194531)
- [Copper deficiency results in decreased expression of SLC31A2 protein] which results in increased uptake of and results in increased susceptibility to Cisplatin (PMID 20194531)
- Silver inhibits the reaction [SLC31A2 protein results in increased uptake of Copper] (PMID 17944601)
- SLC31A2 protein results in increased abundance of Copper (PMID 24522273)
- SLC31A2 protein results in increased uptake of Copper (PMID 17944601)
- [NSC 689534 binds to Copper] which results in increased expression of SLC33A1 mRNA (PMID 20971185)
- [Disulfiram binds to Copper] which results in increased expression of SLC33A2 mRNA (PMID 24690739)
- [NSC 689534 binds to Copper] which results in decreased expression of SLC33A2 mRNA (PMID 20971185)
- [NSC 689534 binds to Copper] which results in decreased expression of SLC35G1 mRNA (PMID 20971185)
- [NSC 689534 binds to Copper] which results in increased expression of SLC35G2 mRNA (PMID 20971185)
- [NSC 689534 binds to Copper] which results in decreased expression of SLC37A4 mRNA (PMID 20971185)
- [NSC 689534 binds to Copper] which results in increased expression of SLC3A2 mRNA (PMID 20971185)
- [Disulfiram binds to Copper] which results in increased expression of SLC44A1 mRNA (PMID 24690739)
- [Disulfiram binds to Copper] which results in increased expression of SLC44A2 mRNA (PMID 24690739)
- [NSC 689534 binds to Copper] which results in decreased expression of SLC45A3 mRNA (PMID 20971185)
- [NSC 689534 binds to Copper] which results in decreased expression of SLC68A1 mRNA (PMID 20971185)
- [Disulfiram binds to Copper] which results in increased expression of SLC6A9 mRNA (PMID 24690739)
- [Disulfiram binds to Copper] which results in increased expression of SLC7A1 mRNA (PMID 24690739)
- [Chelating Agents binds to Copper] which results in increased expression of SLC7A11 mRNA (PMID 30911355)
- [NSC 689534 binds to Copper] which results in increased expression of SLC7A11 mRNA (PMID 20971185)
- [NSC 689534 binds to Copper] which results in decreased expression of SLC7A2 mRNA (PMID 20971185)
- [Disulfiram binds to Copper] which results in decreased expression of SLC7A6OS mRNA (PMID 24690739)
- [NSC 689534 binds to Copper] which results in decreased expression of SLC7A8 mRNA (PMID 20971185)
- [NSC 689534 binds to Copper] which results in decreased expression of SLC8A1 mRNA (PMID 20971185)
- [Thiosemicarbazones binds to Copper] which results in increased expression of SLC9A1 protein (PMID 20931265)
- [NSC 689534 binds to Copper] which results in decreased expression of SLC9A3-OT1 mRNA (PMID 20971185)
- [NSC 689534 binds to Copper] which results in increased expression of SLC9A5 mRNA (PMID 20971185)
- [Disulfiram binds to Copper] which results in decreased expression of SLFN11 mRNA (PMID 24690739)
- [NSC 689534 binds to Copper] which results in increased expression of SLFN5 mRNA (PMID 20971185)
- [NSC 689534 binds to Copper] which results in decreased expression of SLITRK5 mRNA (PMID 20971185)
- [NSC 689534 binds to Copper] which results in increased expression of SLITRK6 mRNA (PMID 20971185)
- [NSC 689534 binds to Copper] which results in increased expression of SLPI mRNA (PMID 20971185)
- [Disulfiram binds to Copper] which results in decreased expression of SLU7 mRNA (PMID 24690739)
- [Chelating Agents binds to Copper] which results in increased expression of SMAD2 mRNA (PMID 30911355)
- [Chelating Agents binds to Copper] which results in increased expression of SMAD3 mRNA (PMID 30911355)
- [Disulfiram binds to Copper] which results in increased expression of SMAD3 mRNA (PMID 24690739)
- [Chelating Agents binds to Copper] which results in increased expression of SMAD4 mRNA (PMID 30911355)
- [NSC 689534 binds to Copper] which results in decreased expression of SMAD5 mRNA (PMID 20971185)
- [Thiosemicarbazones binds to Copper] which results in increased expression of SMARCA2 protein (PMID 20931265)
- [Chelating Agents binds to Copper] which results in decreased expression of SMARCA4 mRNA (PMID 31162603)
- [NSC 689534 binds to Copper] which results in decreased expression of SMARCD2 mRNA (PMID 20971185)
- [Chelating Agents binds to Copper] which results in increased expression of SMC1A mRNA (PMID 30911355)
- [NSC 689534 binds to Copper] which results in decreased expression of SMC6 mRNA (PMID 20971185)
- SMIM1 gene SNP affects the abundance of Copper (PMID 23720494)
- [Disulfiram binds to Copper] which results in decreased expression of SMOX mRNA (PMID 24690739)
- [Chelating Agents binds to Copper] which results in increased expression of SMPD1 mRNA (PMID 31162603)
- [Disulfiram binds to Copper] which results in decreased expression of SNAI1 mRNA (PMID 24690739)
- [Disulfiram binds to Copper] which results in decreased expression of SNAR-A1 mRNA (PMID 24690739)
- Copper binds to and results in decreased folding of SNCA protein (PMID 22355530)
- [Disulfiram binds to Copper] which results in decreased expression of SNIP1 mRNA (PMID 24690739)
- [Disulfiram binds to Copper] which results in increased expression of SNORA70 mRNA (PMID 24690739)
- [NSC 689534 binds to Copper] which results in decreased expression of SNRNP25 mRNA (PMID 20971185)
- [NSC 689534 binds to Copper] which results in decreased expression of SNRPA1 mRNA (PMID 20971185)
- [Disulfiram binds to Copper] which results in decreased expression of SNRPB2 mRNA (PMID 24690739)
- [NSC 689534 binds to Copper] which results in decreased expression of SNRPD1 mRNA (PMID 20971185)
- [NSC 689534 binds to Copper] which results in increased expression of SNX16 mRNA (PMID 20971185)
- [NSC 689534 binds to Copper] which results in decreased expression of SOBP mRNA (PMID 20971185)
- [Chelating Agents binds to Copper] which results in increased expression of SOCS7 mRNA (PMID 31162603)
- Azides promotes the reaction [Copper binds to SOD1 protein] (PMID 15620721)
- [Chelating Agents binds to Copper] inhibits the reaction [SOD1 protein binds to Oligodeoxyribonucleotides] (PMID 31162603)
- [Chelating Agents binds to Copper] which affects the activity of SOD1 protein (PMID 31162603)
- [[Chelating Agents binds to Copper] which affects the activity of SOD1 protein] which results in decreased abundance of Hydrogen Peroxide (PMID 31162603)
- [[Chelating Agents binds to Copper] which affects the activity of SOD1 protein] which results in increased abundance of Superoxides (PMID 31162603)
- [Chelating Agents binds to Copper] which results in decreased activity of SOD1 protein (PMID 30911355)
- [Copper co-treated with Cadmium co-treated with Zinc] results in decreased activity of SOD1 protein (PMID 33774064)
- [Copper co-treated with Hydrogen Peroxide] promotes the reaction [SOD1 protein binds to SOD1 protein] (PMID 15096637)
- Copper inhibits the reaction [Plant Extracts results in increased expression of SOD1 protein] (PMID 16962711)
- [[Copper Sulfate results in increased abundance of Copper] co-treated with [Cadmium Chloride results in increased abundance of Cadmium]] results in decreased activity of SOD1 protein (PMID 33774064)
- [Copper Sulfate results in increased abundance of Copper] which results in increased activity of SOD1 protein (PMID 33774064)
- formic acid promotes the reaction [Copper binds to SOD1 protein] (PMID 15620721)
- Hydrogen Peroxide inhibits the reaction [Copper binds to SOD1 protein] (PMID 15620721)
- Mercaptoethanol inhibits the reaction [[Copper co-treated with Hydrogen Peroxide] promotes the reaction [SOD1 protein binds to SOD1 protein]] (PMID 15096637)
- SOD1 gene mutant form inhibits the reaction [Copper binds to SOD1 protein] (PMID 19635794, 19635794)
- SOD1 protein binds to Copper (PMID 12127151, 12237469)
- SOD1 protein mutant form inhibits the reaction [Copper binds to SOD1 protein] (PMID 20485746)
- SOD1 protein mutant form inhibits the reaction [SOD1 protein binds to Copper] (PMID 19227972)
- SOD1 protein results in decreased susceptibility to [Copper binds to Isatin binds to 2-(2-aminoethyl)pyridine] (PMID 17327230)
- SOD1 protein results in decreased susceptibility to [Copper binds to Isatin binds to trimethylenediamine] (PMID 17327230)
- [Trientine results in decreased abundance of Copper] which results in decreased activity of SOD1 protein (PMID 21140194)
- [NSC 689534 binds to Copper] which results in decreased expression of SORD mRNA (PMID 20971185)
- [Chelating Agents binds to Copper] which results in increased expression of SORL1 mRNA (PMID 31162603)
- [Chelating Agents binds to Copper] which results in increased expression of SOS1 mRNA (PMID 30911355)
- [Chelating Agents binds to Copper] which results in increased expression of SOS2 mRNA (PMID 30911355)
- [NSC 689534 binds to Copper] which results in decreased expression of SOX4 mRNA (PMID 20971185)
- [Disulfiram binds to Copper] which results in decreased expression of SOX8 mRNA (PMID 24690739)
- [NSC 689534 binds to Copper] which results in decreased expression of SOX9 mRNA (PMID 20971185)
- [neocuproine affects the abundance of Copper] inhibits the reaction [TNF protein results in increased activity of SP1 protein] (PMID 12633744)
- [tetrathiomolybdate results in decreased abundance of Copper] which results in increased expression of SP1 protein (PMID 22172574)
- [Disulfiram binds to Copper] which results in decreased expression of SPACDR mRNA (PMID 24690739)
- [Disulfiram binds to Copper] which results in decreased expression of SPANXN1 mRNA (PMID 24690739)
- [Disulfiram binds to Copper] which results in decreased expression of SPANXN5 mRNA (PMID 24690739)
- [Disulfiram binds to Copper] which results in increased expression of SPATA20 mRNA (PMID 24690739)
- [NSC 689534 binds to Copper] which results in decreased expression of SPATC1L mRNA (PMID 20971185)
- [NSC 689534 binds to Copper] which results in decreased expression of SPC25 mRNA (PMID 20971185)
- [Disulfiram binds to Copper] which results in increased expression of SPG7 mRNA (PMID 24690739)
- [NSC 689534 binds to Copper] which results in decreased expression of SPIN4 mRNA (PMID 20971185)
- [NSC 689534 binds to Copper] which results in increased expression of SPINK1 mRNA (PMID 20971185)
- [NSC 689534 binds to Copper] which results in increased expression of SPINK13 mRNA (PMID 20971185)
- [Disulfiram binds to Copper] which results in increased expression of SPIRE1 mRNA (PMID 24690739)
- [NSC 689534 binds to Copper] which results in increased expression of SPPL2A mRNA (PMID 20971185)
- [NSC 689534 binds to Copper] which results in decreased expression of SPR mRNA (PMID 20971185)
- [NSC 689534 binds to Copper] which results in decreased expression of SPRY1 mRNA (PMID 20971185)
- [NSC 689534 binds to Copper] which results in increased expression of SPSB1 mRNA (PMID 20971185)
- [Chelating Agents binds to Copper] which results in increased expression of SPTAN1 mRNA (PMID 30911355)
- [Disulfiram binds to Copper] which results in increased expression of SPTBN1 mRNA (PMID 24690739)
- [NSC 689534 binds to Copper] which results in decreased expression of SPTSSB mRNA (PMID 20971185)
- [Disulfiram binds to Copper] which results in decreased expression of SPTY2D1 mRNA (PMID 24690739)
- [NSC 689534 binds to Copper] which results in increased expression of SPX mRNA (PMID 20971185)
- [NSC 689534 binds to Copper] which results in decreased expression of SQLE mRNA (PMID 20971185)
- [Chelating Agents binds to Copper] which results in increased expression of SQSTM1 mRNA (PMID 30911355)
- [Copper co-treated with Deferoxamine] results in increased expression of SQSTM1 protein (PMID 25301941)
- [NSC 689534 binds to Copper] which results in increased expression of SQSTM1 mRNA (PMID 20971185)
- [Organoselenium Compounds binds to Copper] which results in increased expression of SQSTM1 mRNA (PMID 25167922)
- [Clioquinol binds to Copper] which results in increased phosphorylation of and results in increased activity of SRC protein (PMID 18346929)
- [Copper binds to N'-((2-hydroxyphenyl)carbonothioyl)pyridine-2-carbohydrazide] which results in decreased expression of SRC protein (PMID 16600465)
- [Disulfiram binds to Copper] which results in increased expression of SREBF1 mRNA (PMID 24690739)
- [NSC 689534 binds to Copper] which results in decreased expression of SREBF1 mRNA (PMID 20971185)
- [Chelating Agents binds to Copper] which results in decreased expression of SRF mRNA (PMID 30911355)
- [NSC 689534 binds to Copper] which results in increased expression of SRGN mRNA (PMID 20971185)
- [NSC 689534 binds to Copper] which results in decreased expression of SRI mRNA (PMID 20971185)
- [NSC 689534 binds to Copper] which results in decreased expression of SRM mRNA (PMID 20971185)
- [Thiosemicarbazones binds to Copper] which results in increased expression of SRPK1 protein (PMID 20931265)
- [Chelating Agents binds to Copper] which results in decreased expression of SRRT mRNA (PMID 31162603)
- [NSC 689534 binds to Copper] which results in decreased expression of SRSF1 mRNA (PMID 20971185)
- SRSF1 protein binds to Copper (PMID 15359738)
- [NSC 689534 binds to Copper] which results in decreased expression of SRSF10 mRNA (PMID 20971185)
- [Thiosemicarbazones binds to Copper] which results in increased expression of SRSF2 protein (PMID 20931265)
- [NSC 689534 binds to Copper] which results in increased expression of SRSF4 mRNA (PMID 20971185)
- [NSC 689534 binds to Copper] which results in decreased expression of SRSF7 mRNA (PMID 20971185)
- N-(3,5-bis(trifluoromethyl)phenyl)-5-chloro-2-hydroxybenzamide inhibits the reaction [Copper results in increased expression of SRXN1 mRNA] (PMID 19747488)
- [NSC 689534 binds to Copper] which results in increased expression of SRXN1 mRNA (PMID 20971185)
- [NSC 689534 binds to Copper] which results in decreased expression of SSBP3 mRNA (PMID 20971185)
- [NSC 689534 binds to Copper] which results in decreased expression of SSBP4 mRNA (PMID 20971185)
- [NSC 689534 binds to Copper] which results in increased expression of SSX1 mRNA (PMID 20971185)
- [Disulfiram binds to Copper] which results in increased expression of SSX3 mRNA (PMID 24690739)
- [NSC 689534 binds to Copper] which results in increased expression of ST20 mRNA (PMID 20971185)
- [NSC 689534 binds to Copper] which results in increased expression of ST8SIA4 mRNA (PMID 20971185)
- [Chelating Agents binds to Copper] which results in increased expression of STAG2 mRNA (PMID 30911355)
- [NSC 689534 binds to Copper] which results in increased expression of STAM2 mRNA (PMID 20971185)
- [Chelating Agents binds to Copper] which results in decreased expression of STAT1 mRNA (PMID 30911355)
- [Chelating Agents binds to Copper] which results in decreased expression of STAT2 mRNA (PMID 30911355)
- [Thiosemicarbazones binds to Copper] which results in increased expression of STAT3 protein (PMID 20931265)
- [Disulfiram binds to Copper] which results in increased expression of STC2 mRNA (PMID 24690739)
- [NSC 689534 binds to Copper] which results in increased expression of STC2 mRNA (PMID 20971185)
- [Chelating Agents binds to Copper] which results in decreased expression of STEAP3 mRNA (PMID 30911355)
- [Disulfiram binds to Copper] which results in decreased expression of STEEP1 mRNA (PMID 24690739)
- STIP1 protein binds to Copper (PMID 15359738)
- [NSC 689534 binds to Copper] which results in increased expression of STK17B mRNA (PMID 20971185)
- [Chelating Agents binds to Copper] which results in increased expression of STK24 mRNA (PMID 31162603)
- [NSC 689534 binds to Copper] which results in increased expression of STK32A mRNA (PMID 20971185)
- [Chelating Agents binds to Copper] which results in increased expression of STK4 mRNA (PMID 30911355)
- [Chelating Agents binds to Copper] which results in decreased expression of STMN1 mRNA (PMID 30911355)
- [NSC 689534 binds to Copper] which results in decreased expression of STMN1 mRNA (PMID 20971185)
- [NSC 689534 binds to Copper] which results in decreased expression of STMN3 mRNA (PMID 20971185)
- [NSC 689534 binds to Copper] which results in decreased expression of STMP1 mRNA (PMID 20971185)
- [NSC 689534 binds to Copper] which results in increased expression of STPG1 mRNA (PMID 20971185)
- [NSC 689534 binds to Copper] which results in decreased expression of STX10 mRNA (PMID 20971185)
- [Disulfiram binds to Copper] which results in decreased expression of STX3 mRNA (PMID 24690739)
- [NSC 689534 binds to Copper] which results in increased expression of STX3 mRNA (PMID 20971185)
- STX5 mutant form results in decreased uptake of Copper (PMID 21188142)
- [NSC 689534 binds to Copper] which results in increased expression of STYK1 mRNA (PMID 20971185)
- [NSC 689534 binds to Copper] which results in decreased expression of SUB1 mRNA (PMID 20971185)
- [Disulfiram binds to Copper] which results in increased expression of SULF1 mRNA (PMID 24690739)
